Type: protein
Organism: Homo sapiens

Targets:
- [this protein] up-regulates LATS1 by phosphorylation at Ser909, Thr1079. PMID 15688006
- [this protein] up-regulates LATS1/2 (protein family) by phosphorylation. PMID 21808241
- [this protein] up-regulates LATS2 by phosphorylation at Ser872, Thr1041. PMID 21808241, PMID 23431053
- [this protein] up-regulates MOB1A by phosphorylation at Thr35, Thr12, Thr74. PMID 21808241, PMID 23431053, PMID 18362890
- [this protein] up-regulates MOB1B by phosphorylation at Thr12, Thr35. PMID 23431053, PMID 21808241
- [this protein] up-regulates Mob1 (protein family) by phosphorylation. PMID 21808241
- [this protein] up-regulates NEK2 by phosphorylation at Ser438. PMID 21076410
- [this protein] up-regulates the activity of PRKCA by phosphorylation at Thr228, Ser226. PMID 26414765
- [this protein] up-regulates RCC1 by phosphorylation at Ser11, Ser2. PMID 19559616
- [this protein] up-regulates SAV1 by phosphorylation. PMID 16930133
- [this protein] up-regulates [this protein] by phosphorylation at Thr180. PMID 20231902
- [this protein] down-regulates ABL1 by phosphorylation at Thr735. PMID 18794806
- [this protein] down-regulates the activity of PIK3CA by phosphorylation at Thr1061. PMID 38060450
- [this protein] down-regulates the activity of STAT3 by phosphorylation at Thr622. PMID 35722967

Regulator: STK3
Identifier: Q13188
Protein name: Serine/threonine-protein kinase 3